Curated chemical-gene interactions, Comparative Toxicogenomics Database
Organism: Rattus norvegicus

Interactions in context:
- the compound inhibits the reaction [fisetin results in increased expression of RUNX2 protein] (PMID 37087476)
- the compound inhibits the reaction [fisetin results in increased expression of SPP1 protein] (PMID 37087476)

Effects on cell and tissue processes:
- the compound inhibits the reaction [fisetin results in increased bone mineralization], in Bone Marrow, Stem Cells, Cells, Cultured (PMID 37087476)

Compound: ICG 001 (MeSH C492448)
